Dimethylallyl diphosphate biosynthesis in Brevibacillus brevis (strain 47 / JCM 6285 / NBRC 100599)

Class: Isoprenoid biosynthesis

Sub-pathway: dimethylallyl diphosphate from (2E)-4-hydroxy-3-methylbutenyl diphosphate
Step 1 of 1: 4-hydroxy-3-methylbut-2-enyl diphosphate reductase, gene ispH (BBR47_49230), UniProt C0ZL73, EC 1.17.7.4
  isopentenyl diphosphate + 2 oxidized [2Fe-2S]-[ferredoxin] + H2O = (2E)-4-hydroxy-3-methylbut-2-enyl diphosphate + 2 reduced [2Fe-2S]-[ferredoxin] + 2 H(+) [RHEA:24488]
  dimethylallyl diphosphate + 2 oxidized [2Fe-2S]-[ferredoxin] + H2O = (2E)-4-hydroxy-3-methylbut-2-enyl diphosphate + 2 reduced [2Fe-2S]-[ferredoxin] + 2 H(+) [RHEA:24825]
  Cofactors: [4Fe-4S] cluster
  Function: Catalyzes the conversion of 1-hydroxy-2-methyl-2-(E)-butenyl 4-diphosphate (HMBPP) into a mixture of isopentenyl diphosphate (IPP) and dimethylallyl diphosphate (DMAPP). Acts in the terminal step of the DOXP/MEP pathway for isoprenoid precursor biosynthesis.
  Evidence for the pathway: by sequence model
